Candidate Homo sapiens genes, from OCR of the figure and alias matching: KCP, HGF, BMP7, EGFR, SRC, SKI, USF2

Caption: TGFβ1/SMAD3 signaling as an integrator of fibrotic mechanisms in the kidney. The pathophysiology of obstructive and diabetic renal fibrosis involves the activation of multi-component receptor-initiated signaling events. Representation of the individual interacting systems discussed in this review. Whereas unique elements are found in each, TGF-β1/SMAD2/3 signaling appears to integrate downstream effectors of these collateral pathways, in certain circumstances, to promote a profibrotic microenvironment. Persistent TGF-β1 expression and SMAD2/3 phosphorylation consistently accompany progression of chronic renal disease in animal models and humans. Expression of negative regulatory TGF-β1/SMAD pathway elements (inhibitory SMAD-7, Ski, Sno) are reduced in the context of tissue fibrosis, thus, further amplifying TGF-β1-initiated fibrogenic processes (e.g., ECM synthesis, EMT, inflammation, CNN2 [previously designated connective tissue growth factor] and PAI-1 induction, and myofibroblast differentiation/persistence). Moreover, both the expression and signaling ability of negative effectors of TGF-β1 signaling (e.g., BMP-7, hepatocyte growth factor [HGF]) are also suppressed by a variety of mechanisms (detailed in the text) facilitating maintenance of TGF-β1 signaling in the injured tissue leading to excessive deposition of ECM components, disruption of renal parenchyma, and progressive loss of kidney function
Paper: TGF-β1 → SMAD/p53/USF2 → PAI-1 transcriptional axis in ureteral obstruction-induced renal fibrosis. Rohan Samarakoon, et al. Cell Tissue Res. ;347(1):117-128. PMC3188682, Fig. 3
Pathway figure: TGFB1/SMAD3 signaling as an integrator of fibrotic mechanisms in the kidney
